Vav1: innate immunity interactions
Curated in InnateDB. Organism: Mus musculus.

Complex of 3 interactors (physical association). coimmunoprecipitation, T cell, spleen, PMID 18227156
Complex of 5 interactors (physical association; Vav1 dna). anti bait coimmunoprecipitation, macrophage, ascites, PMID 20439986
Tal1 interacts with Vav1 (physical association; Vav1 dna). chromatin immunoprecipitation assay, hematopoietic progenitor cell, hematopoietic cell line, PMID 19346495